# Serine/threonine-protein kinase PAK 1 (gene PAK1, UniProt Q08E52, BMDBP01142)

Organism: Bos taurus
Type: enzyme
EC: 2.7.11.1
General function: Involved in ATP binding
Specific function: Protein kinase involved in intracellular signaling pathways downstream of integrins and receptor-type kinases that plays an important role in cytoskeleton dynamics, in cell adhesion, migration, proliferation, apoptosis, mitosis, and in vesicle-mediated transport processes. Can directly phosphorylate BAD and protects cells against apoptosis. Activated by interaction with CDC42 and RAC1. Functions as GTPase effector that links the Rho-related GTPases CDC42 and RAC1 to the JNK MAP kinase pathway. Phosphorylates and activates MAP2K1, and thereby mediates activation of downstream MAP kinases. Involved in the reorganization of the actin cytoskeleton, actin stress fibers and of focal adhesion complexes. Phosphorylates the tubulin chaperone TBCB and thereby plays a role in the regulation of microtubule biogenesis and organization of the tubulin cytoskeleton. Plays a role in the regulation of insulin secretion in response to elevated glucose levels. Part of a ternary complex that contains PAK1, DVL1 and MUSK that is important for MUSK-dependent regulation of AChR clustering during the formation of the neuromuscular junction (NMJ). Activity is inhibited in cells undergoing apoptosis, potentially due to binding of CDC2L1 and CDC2L2. Phosphorylates MYL9/MLC2. Phosphorylates RAF1 at 'Ser-338' and 'Ser-339' resulting in: activation of RAF1, stimulation of RAF1 translocation to mitochondria, phosphorylation of BAD by RAF1, and RAF1 binding to BCL2. Phosphorylates SNAI1 at 'Ser-246' promoting its transcriptional repressor activity by increasing its accumulation in the nucleus. In podocytes, promotes NR3C2 nuclear localization. Required for atypical chemokine receptor ACKR2-induced phosphorylation of LIMK1 and cofilin (CFL1) and for the up-regulation of ACKR2 from endosomal compartment to cell membrane, increasing its efficiency in chemokine uptake and degradation. In synapses, seems to mediate the regulation of F-actin cluster formation performed by SHANK3, maybe through CFL1 phosphorylation and inactivation. Plays a role in RUFY3-mediated facilitating gastric cancer cells migration and invasion.

## Reactions
Mitogen-activated protein kinase kinase kinase 1 => Mitogen-activated protein kinase kinase kinase 1 + Hydrogen phosphate
Dual specificity mitogen-activated protein kinase kinase 6 => Dual specificity mitogen-activated protein kinase kinase 6 + Hydrogen phosphate

## Associated metabolites
Magnesium; ADP

## Pathways
FAS signaling pathway ( CD95 ) (SMP0120939); Intracellular Signalling Through Adenosine Receptor A2a and Adenosine (SMP0108174); Intracellular Signalling Through Adenosine Receptor A2b and Adenosine (SMP0108178); NF-kB Signaling Pathway (SMP0120926); Rac 1 cell motility signaling pathway (SMP0100484); Rac 1 Cell Motility Signaling Pathway (SMP0120885)